Olfr143 (MGI:MGI:2177526)
GO-CAM causal activity model. Organism: Mus musculus.

Annotated activities:
- Or8c8 acts causally upstream of or within G protein-coupled receptor signaling pathway [sequence alignment: PMID 14611657]
- Or8c8 acts causally upstream of or within sensory perception of smell [sequence alignment: PMID 14611657]
- Or8c8 has olfactory receptor activity [sequence alignment: PMID 14611657]
Other statements:
- Or8c8 (located in membrane) [sequence alignment: PMID 14611657]